Regulon: TPP regulon
Species: Actinobacillus succinogenes 130Z
Database: RegPrecise 3
Biological process: Thiamine biosynthesis
Effector: Thiamine pyrophosphate
Regulator family: RF00059
Regulog: TPP - Pasteurellales
Regulator type: RNA regulatory element
Size: 7 genes in 3 operons
Method: comparative genomics reconstruction; positions are relative to the first gene's start codon

Regulated operons:
- thiM-thiD-thiE. Element: CCCATTAGTCGGGGT... at -201 (score 66.1). Genes: thiM (Asuc_1506): Hydroxyethylthiazole kinase (EC 2.7.1.50); thiD (Asuc_1507): Phosphomethylpyrimidine kinase (EC 2.7.4.7); thiE (Asuc_1508): Thiamin-phosphate pyrophosphorylase (EC 2.5.1.3).
- thiB-thiP-thiQ. Element: GGTTCTCATCGGGGT... at -210 (score 43.2). Genes: thiB (Asuc_1129): Thiamin ABC transporter, substrate-binding component; thiP (Asuc_1130): Thiamin ABC transporter, transmembrane component; thiQ (Asuc_1131): Thiamin ABC transporter, ATPase component.
- afuA. Element: TTCCCGTTAGTCGGG... at -150 (score 60.1). Genes: afuA (Asuc_1267): ABC transporter substrate-binding protein.
